JWS Online model wolf-user-4


wolf

Transduction of intracellular and intercellular dynamics in yeast glycolytic oscillations.

  • Jana Wolf
  • J Passarge
  • OJ Somsen
  • Jacky L Snoep
  • Reinhart Heinrich
  • Hans V Westerhoff
Biophys. J. 2000; 78 (3): 1145-1153
Abstract
Under certain well-defined conditions, a population of yeast cells exhibits glycolytic oscillations that synchronize through intercellular acetaldehyde. This implies that the dynamic phenomenon of the oscillation propagates within and between cells. We here develop a method to establish by which route dynamics propagate through a biological reaction network. Application of the method to yeast demonstrates how the oscillations and the synchronization signal can be transduced. That transduction is not so much through the backbone of glycolysis, as via the Gibbs energy and redox coenzyme couples (ATP/ADP, and NADH/NAD), and via both intra- and intercellular acetaldehyde.

Compartments (id, dimensions, size)
default_compartment 3.0 1.0
Species (id, initial quantity, compartment)
at ATP 2.0
na NAD 0.6
s1 glucose 1.0
s2 fructose-1,6-bisphosphate 5.0
s3 triose phosphates 0.6
s4 triphosphoglycerate 0.7
s5 pyruvate 8.0
s6 acetaldehyde 0.08
s6o external acetaldehyde 0.02

Reactions (id, equation, then rate law)
v_1 glucose transporter ∅ = s1

k0
v_10 s6o = ∅

k9 * s6o
v_11 at = ∅

k7 * at
v_2 s1 + {2.0}at = s2

k1 * s1 * at / (1 + pow(at / ki, n))
v_3 s2 = {2.0}s3

k2 * s2
v_4 s3 = na

k8 * s3 * (ntot - na)
v_5 s3 + na = s4 + at

(k31 * k32 * s3 * na * (atot - at) - k33 * k34 * s4 * at * (ntot - na)) / (k33 * (ntot - na) + k32 * (atot - at))
v_6 s4 = s5 + at

k4 * s4 * (atot - at)
v_7 s5 = s6

k5 * s5
v_8 s6 = na

k6 * s6 * (ntot - na)
v_9 s6 = {0.1}s6o

k10 * (s6 - s6o)

Global parameters

Id Value
atot 4.0
k0 50.0
k1 550.0
k10 375.0
k2 9.8
k31 323.8
k32 76411.1
k33 57823.1
k34 23.7
k4 80.0
k5 9.7
k6 2000.0
k7 28.0
k8 85.7
k9 80.0
ki 1.0
n 4.0
ntot 1.0

Local parameters

Id Value Reaction

Assignment rules

Rate rules

Algebraic rules

Trigger Assignments